hsa-miR-126-3p
Mus musculus, miRTarBase

Content: experimentally tested microRNA to target interactions; genes are those of the organism named

Repressed targets with strong evidence (1):
- Camsap1 (calmodulin regulated spectrin-associated protein 1): Luciferase reporter assay (site GGUACG); PMID 24603804
